PDHA2: pathway-derived functional interactions
Reactome functional interaction network. Organism: Homo sapiens.

- PDHA2 acts on and is inhibited (-) by [catalysis, inhibition, same complex] DLAT.
- PDHA2 is acted on by [catalysis] PDK1, PDK3, PDK4, PDP1, PDP2, PDPR.
- PDHA2 is functionally linked, without direction, to [catalysis, inhibition] PDK2.
- PDHA2 is functionally linked, without direction, to [same complex, same reaction] DLD, PDHB, PDHX.
- PDHA2 is functionally linked, without direction, to [same reaction] PDHA1.